A human signalling or metabolic network element (an asterisk marks a variant)

## Definition
PRNP* -> (RYR,ITPR) -> Ca2+ -- MCU -> Ca2+(mito) -- MPTP -> CYCS == APAF1 -> CASP9 -> CASP3

## Steps
1) PRNP* activates (RYR,ITPR) (RYR1, RYR2, RYR3, ITPR1, ITPR2, ITPR3).
2) (RYR,ITPR) leads to Ca2+ (Calcium cation).
3) Ca2+ is converted or moved to Ca2+(mito) (Calcium cation) by MCU.
4) Ca2+(mito) binds MPTP (VDAC1, VDAC2, VDAC3, SLC25A4, SLC25A5, SLC25A6, SLC25A31).
5) MPTP leads to CYCS.
6) CYCS forms a complex with APAF1.
7) APAF1 activates CASP9.
8) CASP9 activates CASP3.

## Variants
5621v1 (PRNP*)  PRNP scrapie conformation

## Metabolites
Calcium cation (C00076)
Calcium cation (C00076)

## Genes
PRNP; prion protein (GeneID 5621)
RYR1; ryanodine receptor 1 (GeneID 6261)
RYR2; ryanodine receptor 2 (GeneID 6262)
RYR3; ryanodine receptor 3 (GeneID 6263)
ITPR1; inositol 1,4,5-trisphosphate receptor type 1 (GeneID 3708)
ITPR2; inositol 1,4,5-trisphosphate receptor type 2 (GeneID 3709)
ITPR3; inositol 1,4,5-trisphosphate receptor type 3 (GeneID 3710)
MCU; mitochondrial calcium uniporter (GeneID 90550)
VDAC1; voltage dependent anion channel 1 (GeneID 7416)
VDAC2; voltage dependent anion channel 2 (GeneID 7417)
VDAC3; voltage dependent anion channel 3 (GeneID 7419)
SLC25A4; solute carrier family 25 member 4 (GeneID 291)
SLC25A5; solute carrier family 25 member 5 (GeneID 292)
SLC25A6; solute carrier family 25 member 6 (GeneID 293)
SLC25A31; solute carrier family 25 member 31 (GeneID 83447)
CYCS; cytochrome c, somatic (GeneID 54205)
APAF1; apoptotic peptidase activating factor 1 (GeneID 317)
CASP9; caspase 9 (GeneID 842)
CASP3; caspase 3 (GeneID 836)

This network is Scrapie conformation PrPSc to mGluR5-Ca2+ -apoptotic pathway.
KEGG network element N01199, Homo sapiens
Type: Variant

## Network maps
Prion disease (nt06465)
Pathways of neurodegeneration (nt06466)

## Pathways
Prion disease (hsa05020)

## Diseases
Prion disease (H00061)

## References
Ferreiro E et al. The release of calcium from the endoplasmic reticulum induced by amyloid-beta and prion peptides activates the mitochondrial apoptotic pathway. Neurobiol Dis 30:331-42 (2008) doi:10.1016/j.nbd.2008.02.003
Ferreiro E et al. An endoplasmic-reticulum-specific apoptotic pathway is involved in prion and amyloid-beta peptides neurotoxicity. Neurobiol Dis 23:669-78 (2006) doi:10.1016/j.nbd.2006.05.011
Torres M et al. Abnormal calcium homeostasis and protein folding stress at the ER: A common factor in familial and infectious prion disorders. Commun Integr Biol 4:258-61 (2011) doi:10.4161/cib.4.3.15019
Hetz C and Mollereau B. Disturbance of endoplasmic reticulum proteostasis in neurodegenerative diseases. Nat Rev Neurosci 15:233-49 (2014) doi:10.1038/nrn3689
